7,8-dihydro-neoxanthin (cpd35241) in ModelSEED biochemistry

formula C40H58O4, charge 0, mass 602.896; SMILES C/C(C=C=C1C(C)(C)C[C@H](O)C[C@@]1(C)O)=C\C=C\C(C)=C\C=C\C=C(C)\C=C\C=C(/C)CC[C@@]12O[C@]1(C)C[C@@H](O)CC2(C)C; InChIKey XSUSXVIQADSAIA-OSUNZLPHSA-N

Synonyms: 7,8-dihydroneoxanthin

MetaCyc CPD-20698

Formed in:
- trans-neoxanthin + Donor-H2 <=> Acceptor + 7,8-dihydro-neoxanthin (rxn41617)
Consumed in:
- O2 + Donor-H2 + 7,8-dihydro-neoxanthin <=> H2O + Acceptor + 8-hydroxy-trans-neoxanthin (rxn43707)
- 2 O2 + 2 Donor-H2 + 7,8-dihydro-neoxanthin <=> 3 H2O + 2 Acceptor + 8-oxo-trans-neoxanthin (rxn45661, EC 1.14.99.M8)